Pathway figure: Deoxynivalenol (DON)biosynthetic pathway
Paper: Microtubule‐assisted mechanism for toxisome assembly in Fusarium graminearum . Zehua Zhou, et al. Mol Plant Pathol. 2021 Feb;22(2):163-174. PMC7814972, FIGURE 1
Candidate Homo sapiens genes, from OCR of the figure and alias matching: MVK, FDPS, MVD, TRIL

Caption: Deoxynivalenol (DON)biosynthetic pathway. The de novo DON biosynthetic pathway transforms acetyl‐CoA to DON in multiple steps. ACAT, acetyl‐CoA acetyltransferase (ACAT1, FGSG_05087; ACAT2, FGSG_09321); Hmcs, hydroxymethylglutaryl‐CoA synthase (FGSG_09266); Hmcr, 3‐hydroxy‐3‐methylglutaryl‐CoA reductase (FGSG_09197); MVK, mevalonate kinase (FGSG_05912); PMK, phosphomevalonate kinase (FGSG_09764); MDV, diphosphomevalonate decarboxylase (FGSG_10424); FDPS, farnesyl pyrophosphate synthetase (FGSG_06784); Tri5, trichodiene synthetase (sesquiterpene cyclase, FGSG_03537); Tri4, trichodiene oxygenase (cytochrome P450, FGSG_03535); Tri101, trichothecene 3‐O‐acetyltransferase (FGSG_07896); Tri11, isotrichodermin C‐15 hydroxylase (FGSG_03540); Tri3, trichothecene 15‐O‐acetyltransferase (FGSG_03534); Tri1, calonectrin oxygenase (FGSG_00071); Tri8, trichothecene 3‐O‐esterase (FGSG_03532). Hmcr, Tri4,and Tri1 are localized in the toxisome
